The Calcium Homeostasis Modulator Ca2+ Channel (CALHM-C) Family (TC 1.A.84)
============================================================

Transporter Classification Database family. Class 1: Channels/Pores; subclass 1.A: α-Type Channels. Superfamily: Tetraspan Junctional Complex Protein or MARVEL (4JC) Superfamily. 28 transport systems.

1.A.84.1.1  The human calcium homeostasis modulator protein 1, CALHM1 or FAM16C of 346 aas and 5 TMSs (Dreses-Werringloer et al. 2008). The P86L polymorphism increases Abeta levels and may influence Alzheimer's disease risk by interfering with CALHM1-mediated Ca2+ permeability (Dreses-Werringloer et al. 2008). The characteristics of this channel have been reviewed studied (Ma et al. 2012) and reviewed (Ma et al. 2015). Post-translational palmitoylation controls the voltage-gating and lipid raft association (Taruno et al. 2017). CALHM1 plays a role, complementary to PANX1 (TC#1.A.25.2.1), in ATP release and downstream ciliary beat frequency modulation following a mechanical stimulus in airway epithelial cells (Workman et al. 2017). CALHM1 required for sensory perception of sweet, bitter and umami tastes. It is present in type II taste bud cells, where it plays a central role in taste perception by inducing ATP release from the cell with ATP acting as a neurotransmitter to activate afferent neural gustatory pathways. It acts both as a voltage-gated and calcium-activated ion channel mediating neuronal excitability in response to changes in extracellular Ca2+ concentration. It has poor ion selectivity and forms a wide pore (around 14 Å) that mediates permeation of Ca2+, Na+ and K+, as well as monovalent anions. It acts as an activator of the ERK1 and ERK2 cascade and triggers endoplasmic reticulum stress by reducing the calcium content of the ER (Gallego-Sandín et al. 2011). It may indirectly control amyloid precursor protein (APP) proteolysis and aggregated amyloid-beta (Abeta) peptides levels in a Ca2+ dependent manner (Dreses-Werringloer et al. 2008). The ATP comes from unusually large mitochondria that are adjacent to clusters of CALHM1 channels in the plasma membrane (Romanov et al. 2018). Thus, neurotransmission does not rely on vesicle formation.
  Example: CALHM1 of Homo sapiens (Q8IU99) [Animals]
  Substrates: calcium(2+), sodium(1+), potassium(1+), monovalent inorganic anion
  Protein: CALHM1 (Q8IU99) - Calcium homeostasis modulator protein 1 - Homo sapiens (Human) - 5 TMS - Cell membrane / Multi-pass membrane protein

1.A.84.1.2  The human calcium homeostasis modulator protein 2, CALHM2 or FAM16B, of 323 aas and 4 or 5 TMSs. The structures and gating mechanism of CALHM2 have been reported (Choi et al. 2019). Cryo-EM structures in the Ca2+-free active or open state and in the ruthenium red (RUR)-bound inhibited state, have been solved at 2.7 Å resolution (see also Syrjanen et al. 2020. Purified CALHM2 channels form both gap junctions and undecameric hemichannels. The protomer shows a mirrored arrangement of the TMSs (helices S1-S4) relative to other channels with a similar topology, such as connexins, innexins and volume-regulated anion channels. Upon binding to RUR, a contracted pore with notable conformational changes of the pore-lining helix S1 was observed, which swings nearly 60 degrees towards the pore axis from a vertical to a lifted position. Possibly a two-section gating mechanism is operative in which the S1 helix coarsely adjusts, and the N-terminal helix fine-tunes, the pore size (Choi et al. 2019).
  Example: CALHM2 of Homo sapiens (Q9HA72) [Animals]
  Substrates: ion, calcium(2+), ATP
  Protein: CALHM2 (Q9HA72) - Calcium homeostasis modulator protein 2 - Homo sapiens (Human) - 3 TMS - Membrane / Multi-pass membrane protein
  Structures: 6LMU, 6LMW, 6LMX, 6UIV, 6UIW, 6UIX, 6VAI, 6VAK, 6VAL

1.A.84.1.3  The human calcium homeostasis modulator protein 3, CALHM3 or FAM26A, of 344 aas and 4 TMSs/
  Example: CALHM3 of Homo sapiens (Q86XJ0) [Animals]
  Substrates: calcium(2+)
  Protein: CALHM3 (Q86XJ0) - Calcium homeostasis modulator protein 3 - Homo sapiens (Human) - 4 TMS - Membrane / Multi-pass membrane protein

1.A.84.1.4  Calcium homeostasis modulator 1 (CALHM1 or FAM26C) is the pore-forming subunit of an ion channel that mediates extracellular Ca2+ regulation of neuronal excitability (Ma et al. 2015). CALHM1 (CALHM-1 or CLHM-1) is of 329 aas and exhibits 4 or 5 TMSs.
  Example: CALHM-1 of Caenorhabditis elegans (Q18593) [Animals]
  Substrates: ion, calcium(2+), ATP
  Protein: clhm-1 (Q18593) - Calcium homeostasis modulator protein - Caenorhabditis elegans - 4 TMS
  Structures: 6LMV, 6LOM

1.A.84.1.5  CALHM4 or FAM26D of 314 aas and 4 TMSs
  Example: FAM26D of Homo sapiens (Q5JW98) [Animals]
  Substrates: calcium(2+)
  Protein: CALHM4 (Q5JW98) - Calcium homeostasis modulator protein 4 - Homo sapiens (Human) - 4 TMS - Membrane / Multi-pass membrane protein
  Structures: 6YTK, 6YTL, 6YTO, 6YTQ

1.A.84.1.6  The CALHM6 or FAM26F channel protein of 315 aas and probably 5 TMSs. FAM26F (family with sequence similarity 26, member F) plays an important role in diverse immune responses (Malik et al. 2016).
  Example: CALHM6 of Homo sapiens
  Substrates: ion
  Protein: CALHM6 (Q5R3K3) - Calcium homeostasis modulator protein 6 - Homo sapiens (Human) - 5 TMS - Membrane / Multi-pass membrane protein
  Structures: 6YTV, 6YTX

1.A.84.1.7  CALHM5 of 309 aas and 4 or 5 TMSs. The channel function has not been characterized as of Feb. 2020.
  Example: CALHM5 of Homo sapiens
  Protein: CALHM5 (Q8N5C1) - Calcium homeostasis modulator protein 5 - Homo sapiens (Human) - 3 TMS - Membrane / Multi-pass membrane protein

1.A.84.1.8  Uncharacterized protein of 1457 aas with about 850 hydrophilic N-terminal aas and 8 C-terminal TMSs in a 4 + 4 arrangement.
  Example: UP of Hirundo rustica rustica
  Protein: RMC13094.1 - hypothetical protein DUI87_10625 - Hirundo rustica rustica - 6 TMS

1.A.84.1.9  Killifish CALHM1 of 351 aas and 5 TMSs in a 2 + 2 + 1 TMS arrangement. The cryoEM structure has been determined to 2.66 Å resolution (Demura et al. 2020). The human CALHM-2 (CALMH2) and the C. elegans CLHM-1 (CLHM1) were also solved at lower resolution. The CALHM1 octameric structure reveals that the N-terminal helix forms the constriction site at the channel pore in the open state and modulates the ATP conductance. The CALHM2 undecamer and CLHM-1 nonamer structures show the different oligomeric stoichiometries among CALHM homologs. The cryo-EM structures of the chimeric construct revealed that the intersubunit interactions in the transmembrane region and the TMS-intracellular domain linker define the oligomeric stoichiometry (Demura et al. 2020).
  Example: CALHM1 of Oryzias latipes (Japanese rice fish) (Japanese killifish) [Eukaryota, Metazoa, Chordata]
  Substrates: ion, ATP
  Protein: CALHM1 (H2MCM1) - Calcium homeostasis modulator 1 - Oryzias latipes (Japanese rice fish) (Japanese killifish) - 5 TMS - Membrane / Multi-pass membrane protein

1.A.84.1.10  CALHM1 of 346 aas and 4 or 5 TMSs. A cryo-EM structure of full-length Ca2+-free CALHM1 from Danio rerio at an overall resolution of 3.1 Å has been published (Ren et al. 2020). The structure reveals an octameric architecture with a wide pore diameter of ~20 Å, presumably representing the active conformation. The structure is substantially different from that of the isoform CALHM2, which forms both undecameric hemichannels and gap junctions. The N-terminal small helix folds back to the pore and forms an antiparallel interaction with TMS 1. Structural analysis revealed that the extracellular loop 1 region within the dimer interface may contribute to oligomeric assembly. A positive potential belt inside the pore was identified that may modulate ion permeation (Ren et al. 2020).
  Example: CALHM1 of Danio rerio (Zebrafish) (Brachydanio rerio) [Eukaryota, Metazoa, Chordata]
  Substrates: ion, ATP
  Protein: E7F2J4 - Calcium homeostasis modulator 1 - Danio rerio (Zebrafish) - 4 TMS - Membrane / Multi-pass membrane protein

1.A.84.2.1  Sea anemone CALHM homologue
  Example: CALHM homologue of Nematostella vectensis [Animals]
  Substrates: calcium(2+)
  Protein: A7RYE0 - Predicted protein - Nematostella vectensis (Starlet sea anemone) - 4 TMS

1.A.84.2.2  Uncharacterized protein of 304 aas and 4 TMSs.
  Example: UP of Nematostella vectensis (Starlet sea anemone)
  Protein: A7RTL0 - Predicted protein - Nematostella vectensis (Starlet sea anemone) - 3 TMS

1.A.84.2.3  Uncharacterized protein of 769 aas and 8 TMSs in a 4 + 4 TMS arrangement, with each 3 TMS unit followed by a hydrophilic region of about 180 aas.
  Example: UP of Stylophora pistillata
  Protein: XP_022797903.1 - uncharacterized protein LOC111336132 - Stylophora pistillata - 7 TMS

1.A.84.2.4  Calcium homeostasis modulator protein 5-like of 362 aas and 4 or 5 TMSs.
  Example: CALHM protein of Actinia tenebrosa
  Protein: XP_031564464.1 - calcium homeostasis modulator protein 5-like - Actinia tenebrosa - 4 TMS

1.A.84.2.5  Uncharacterized protein of 356 aas and 4 or 5 TMSs.
  Example: UP of Pocillopora damicornis
  Protein: XP_027050266.1 - uncharacterized protein LOC113677628 - Pocillopora damicornis - 4 TMS

1.A.84.2.6  Uncharacterized protein of 435 aas and 4 N-terminal TMSs (the FAM26 domain) followed by a hydrophilic region that shows sequence similarity with 9.B.96.1.1 (e-7).
  Example: UP of Pelodiscus sinensis (Chinese soft-shelled turtle)
  Protein: XP_025043134.1 - uncharacterized protein LOC112546643 - Pelodiscus sinensis - 4 TMS

1.A.84.2.7  Uncharacterized protein of 329 aas and 4 TMSs.
  Example: UP of Henneguya salminicola
  Protein: KAF0992061.1 - hypothetical protein HZS_1285 - Henneguya salminicola - 4 TMS

1.A.84.2.8  Uncharacterized protein of 275 aas and 4 TM
  Example: UP of Salmo trutta (river trout)
  Protein: XP_029613339.1 - keratin, type I cytoskeletal 9-like - Salmo trutta - 3 TMS

1.A.84.2.9  Uncharacterized protein of 431 aas and 4 TMSs
  Example: UP of Pygocentrus nattereri (red-bellied piranha)
  Protein: XP_017544685.1 - PREDICTED: uncharacterized protein LOC108416163, partial - Pygocentrus nattereri - 3 TMS

1.A.84.3.1  Uncharacterized protein of 328 aas and 4 TMSs
  Example: UP of Sander lucioperca (pike-perch)
  Protein: XP_031146820.1 - uncharacterized protein LOC116043922 isoform X2 - Sander lucioperca - 4 TMS

1.A.84.3.2  Uncharacterized protein of 494 aas with 4 N-terminal TMSs and an long hydrophilic domain with one C-terminal TMS
  Example: UP of Oryzias latipes (Japanese medaka)
  Protein: XP_020568826.1 - uncharacterized protein LOC110017406 - Oryzias latipes - 4 TMS

1.A.84.3.3  Uncharacterized protein of 268 aas and 4 TMSs
  Example: UP of Archocentrus centrarchus (flier cichlid)
  Protein: XP_030590450.1 - uncharacterized protein LOC115783661 - Archocentrus centrarchus - 3 TMS

1.A.84.3.4  Uncharacterized protein of 311 aas and 4 TMSs.
  Example: UP of Anabas testudineus (climbing perch)
  Protein: XP_026222827.1 - uncharacterized protein LOC113166862 isoform X1 - Anabas testudineus - 4 TMS

1.A.84.3.5  Uncharacterized protein of 290 aas and 4 TMSs.
  Example: UP of Astatotilapia calliptera (eastern happy)
  Protein: XP_026010294.1 - uncharacterized protein LOC113013519 - Astatotilapia calliptera - 4 TMS

1.A.84.3.6  Uncharacterized protein of 332 aas and 4 N-terminal TMSs
  Example: UP of Erpetoichthys calabaricus (reedfish)
  Protein: XP_028673919.1 - uncharacterized protein LOC114664111 - Erpetoichthys calabaricus - 4 TMS

1.A.84.4.1  Uncharacterized protein of 312 aas and 4 TMSs
  Example: UP of Pomacea canaliculata
  Protein: XP_025078363.1 - uncharacterized protein LOC112554649 - Pomacea canaliculata - 4 TMS

1.A.84.4.2  Uncharacterized protein of 385 aas and 4 N-terminal TMSs.
  Example: UP of Pomacea canaliculata
  Protein: XP_025078362.1 - uncharacterized protein LOC112554648 - Pomacea canaliculata - 4 TMS

1.A.84.4.3  Uncharacterized protein of 278 aas and 4 TMSs. This protein shows substantial sequence similarity with TC#s 1.A.84.1.8, 1.7 and 1.5 (up to e-6).
  Example: UP of Pomacea canaliculata
  Protein: PVD19389.1 - hypothetical protein C0Q70_19877 - Pomacea canaliculata - 4 TMS